ICI D2138
Sus scrofa, Comparative Toxicogenomics Database, MeSH C075799

ICI D2138 results in decreased activity of protein:
- ALOX5 (PMID 11509739)
